Text mining of the figure suggests these Homo sapiens genes: SIGLEC10, SYK, BLNK, PLCG2

Caption: BCR signalling is regulated by Siglec‐2 in B cells. At steady state, Siglec‐2 is anchored by cis‐interactions with neighbouring Siglec‐2 receptors. BCR signalling is initiated when an allergen is bound by the BCR and crosslinking is induced. This results in phosphorylation of ITAM, which in turn recruits SYK to this complex. SYK is important for the activation of BLNK and subsequently PLCγ2. This initiates the influx of calcium, leading to the activation of transcription factor NFAT. Besides regulating the calcium influx, BLNK also regulates JNK and p38 activation. Eventually, all these proteins lead to plasma cell differentiation. The BCR can also interact with CD19, leading to the PI3k/IRF4/AKT/mTOR pathway. This also results in plasma cell differentiation. Siglec‐engaging tolerance‐inducing antigenic liposomes (STALs) carrying both allergen and Siglec‐2 ligands induce co‐localisation of Siglec‐2 and the BCR, resulting in inhibition of SYK and CD19 pathway and inhibits B cell proliferation and antibody production. Siglec‐10 may act in a similar way as Siglec‐2, but this has not been shown yet
Paper: Exploring Siglecs: Potential Modulators of Immune Cells in Food Allergy and Therapeutic Applications. J. S. H. Schaapherder, et al. Clin Exp Allergy. 2025 Jul 28;55(10). PMC12515536, F5
Pathway figure: BCR signalling is regulated by Siglec‐2 in B cells
